Tumor necrosis factor receptor superfamily member 6 (FAS) (Tumor necrosis factor receptor superfamily member 6, FAS, UniProt P25445)

Organism: Homo sapiens

Reactions it takes part in:
[Tumor necrosis factor ligand superfamily member 6:Tumor necrosis factor receptor superfamily member 6 (FAS):Fas associated factor 1:FAS-associated death domain protein:Death domain-associated protein 6:Caspase-10] => Dual specificity mitogen-activated protein kinase kinase 4 + Phosphate
Tumor necrosis factor ligand superfamily member 6 + Tumor necrosis factor receptor superfamily member 6 (FAS) => FASL+FAS complex

Function:
Receptor for TNFSF6/FASLG. The adapter molecule FADD recruits caspase-8 to the activated receptor. The resulting death-inducing signaling complex (DISC) performs caspase-8 proteolytic activation which initiates the subsequent cascade of caspases (aspartate-specific cysteine proteases) mediating apoptosis. FAS-mediated apoptosis may have a role in the induction of peripheral tolerance, in the antigen-stimulated suicide of mature T-cells, or both. The secreted isoforms 2 to 6 block apoptosis (in vitro).